Schema of general SSTR pathway and function
G-Protein-Coupled Receptors: Next Generation Therapeutic Targets in Head and Neck Cancer?. Takeharu Kanazawa, et al. Toxins (Basel). 2015 Aug;7(8):2959-2984. PMC4549734, F8

Schema of general SSTR pathway and function. After activation by its ligands, in turn activates Raf, MEK1/2 and ERK1/2. ERK1/2 than activates either p21 or p70S6K, depending on its own level of activation. This leads to, ERK1/2-dependent, p21-mediated cell cycle arrest, or p70S6K-mediated cell growth, respectively [].

Candidate Homo sapiens genes, from OCR of the figure and alias matching: RAF1, RPS6KB2, MAPK1, BRAF, RPS6KB1, ARAF, MAPK3
